L-histidine degradation into L-glutamate in Treponema denticola (strain ATCC 35405 / DSM 14222 / CIP 103919 / JCM 8153 / KCTC 15104)

Class: Amino-acid degradation

Sub-pathway: N-formimidoyl-L-glutamate from L-histidine
Step 1 of 3: Histidine ammonia-lyase, gene hutH (TDE_0588), UniProt Q73Q56, EC 4.3.1.3
  L-histidine = trans-urocanate + NH4(+) [RHEA:21232]
  Location: Cytoplasm
  Evidence for the pathway: by sequence model
Step 3 of 3: Imidazolonepropionase, gene hutI (TDE_0047), UniProt Q73RN8, EC 3.5.2.7
  4-imidazolone-5-propanoate + H2O = N-formimidoyl-L-glutamate [RHEA:23660]
  Cofactors: Zn(2+), Fe(3+)
  Location: Cytoplasm
  Function: Catalyzes the hydrolytic cleavage of the carbon-nitrogen bond in imidazolone-5-propanoate to yield N-formimidoyl-L-glutamate. It is the third step in the universal histidine degradation pathway.
  Evidence for the pathway: by sequence model
